Ionomycin (part 6 of 18)
Oryctolagus cuniculus, Comparative Toxicogenomics Database, MeSH D015759

- [Tetradecanoylphorbol Acetate co-treated with Ionomycin] results in decreased expression of EPHA1 mRNA (PMID 25613284)
- [Tetradecanoylphorbol Acetate co-treated with Ionomycin] results in increased expression of EPHB3 mRNA (PMID 25613284)
- [Tetradecanoylphorbol Acetate co-treated with Ionomycin] results in decreased expression of EPHX1 mRNA (PMID 25613284)
- [Tetradecanoylphorbol Acetate co-treated with Ionomycin] results in increased expression of EPHX4 mRNA (PMID 25613284)
- [Tetradecanoylphorbol Acetate co-treated with Ionomycin] results in increased expression of EPRS1 mRNA (PMID 25613284)
- [Tetradecanoylphorbol Acetate co-treated with Ionomycin] results in decreased expression of EPS15 mRNA (PMID 25613284)
- [Tetradecanoylphorbol Acetate co-treated with Ionomycin] results in increased expression of EPS8 mRNA (PMID 25613284)
- [Tetradecanoylphorbol Acetate co-treated with Ionomycin] results in decreased expression of EPSTI1 mRNA (PMID 25613284)
- [Tetradecanoylphorbol Acetate co-treated with Ionomycin] results in decreased expression of ERAP1 mRNA (PMID 25613284)
- [Tetradecanoylphorbol Acetate co-treated with Ionomycin] results in decreased expression of ERCC6 mRNA (PMID 25613284)
- [Tetradecanoylphorbol Acetate co-treated with Ionomycin] results in increased expression of ERCC6L mRNA (PMID 25613284)
- [Tetradecanoylphorbol Acetate co-treated with Ionomycin] results in increased expression of EREG mRNA (PMID 25613284)
- [Tetradecanoylphorbol Acetate co-treated with Ionomycin] results in decreased expression of ERG mRNA (PMID 25613284)
- [Tetradecanoylphorbol Acetate co-treated with Ionomycin] results in increased expression of ERI1 mRNA (PMID 25613284)
- [Tetradecanoylphorbol Acetate co-treated with Ionomycin] results in increased expression of ERI2 mRNA (PMID 25613284)
- [Tetradecanoylphorbol Acetate co-treated with Ionomycin] results in decreased expression of ERLEC1 mRNA (PMID 25613284)
- [Tetradecanoylphorbol Acetate co-treated with Ionomycin] results in decreased expression of ERLIN2 mRNA (PMID 25613284)
- [Tetradecanoylphorbol Acetate co-treated with Ionomycin] results in decreased expression of ERN1 mRNA (PMID 25613284)
- [Tetradecanoylphorbol Acetate co-treated with Ionomycin] results in increased expression of ERO1A mRNA (PMID 25613284)
- [Tetradecanoylphorbol Acetate co-treated with Ionomycin] results in decreased expression of ERO1B mRNA (PMID 25613284)
- [Tetradecanoylphorbol Acetate co-treated with Ionomycin] results in decreased expression of ERP27 mRNA (PMID 25613284)
- [Tetradecanoylphorbol Acetate co-treated with Ionomycin] results in decreased expression of ERP29 mRNA (PMID 25613284)
- [Tetradecanoylphorbol Acetate co-treated with Ionomycin] results in increased expression of ERRFI1 mRNA (PMID 25613284)
- [Tetradecanoylphorbol Acetate co-treated with Ionomycin] results in increased expression of ESCO2 mRNA (PMID 25613284)
- [Tetradecanoylphorbol Acetate co-treated with Ionomycin] results in increased expression of ESF1 mRNA (PMID 25613284)
- [Tetradecanoylphorbol Acetate co-treated with Ionomycin] results in decreased expression of ESM1 mRNA (PMID 25613284)
- [Tetradecanoylphorbol Acetate co-treated with Ionomycin] affects the expression of ESPL1 mRNA (PMID 25613284)
- [Tetradecanoylphorbol Acetate co-treated with Ionomycin] results in decreased expression of ESRP2 mRNA (PMID 25613284)
- [Tetradecanoylphorbol Acetate co-treated with Ionomycin] results in decreased expression of ESYT1 mRNA (PMID 25613284)
- [Tetradecanoylphorbol Acetate co-treated with Ionomycin] results in increased expression of ESYT2 mRNA (PMID 25613284)
- [Tetradecanoylphorbol Acetate co-treated with Ionomycin] results in increased expression of ETF1 mRNA (PMID 25613284)
- [Tetradecanoylphorbol Acetate co-treated with Ionomycin] results in increased expression of ETFA mRNA (PMID 25613284)
- [Tetradecanoylphorbol Acetate co-treated with Ionomycin] results in decreased expression of ETFBKMT mRNA (PMID 25613284)
- [Tetradecanoylphorbol Acetate co-treated with Ionomycin] results in increased expression of ETFDH mRNA (PMID 25613284)
- [Tetradecanoylphorbol Acetate co-treated with Ionomycin] results in decreased expression of ETS1 mRNA (PMID 25613284)
- [Tetradecanoylphorbol Acetate co-treated with Ionomycin] results in decreased expression of ETS2 mRNA (PMID 25613284)
- [Tetradecanoylphorbol Acetate co-treated with Ionomycin] results in increased expression of ETV1 mRNA (PMID 25613284)
- [Tetradecanoylphorbol Acetate co-treated with Ionomycin] results in decreased expression of ETV2 mRNA (PMID 25613284)
- [Tetradecanoylphorbol Acetate co-treated with Ionomycin] results in increased expression of ETV5 mRNA (PMID 25613284)
- [Tetradecanoylphorbol Acetate co-treated with Ionomycin] results in decreased expression of ETV6 mRNA (PMID 25613284)
- [Tetradecanoylphorbol Acetate co-treated with Ionomycin] results in decreased expression of EVI2A mRNA (PMID 25613284)
- [Tetradecanoylphorbol Acetate co-treated with Ionomycin] results in decreased expression of EVI5L mRNA (PMID 25613284)
- [Tetradecanoylphorbol Acetate co-treated with Ionomycin] results in increased expression of EXO1 mRNA (PMID 25613284)
- [Tetradecanoylphorbol Acetate co-treated with Ionomycin] results in decreased expression of EXOC1 mRNA (PMID 25613284)
- [Tetradecanoylphorbol Acetate co-treated with Ionomycin] results in decreased expression of EXOC3 mRNA (PMID 25613284)
- [Tetradecanoylphorbol Acetate co-treated with Ionomycin] results in decreased expression of EXOC6 mRNA (PMID 25613284)
- [Tetradecanoylphorbol Acetate co-treated with Ionomycin] results in increased expression of EXOSC10 mRNA (PMID 25613284)
- [Tetradecanoylphorbol Acetate co-treated with Ionomycin] results in increased expression of EXOSC3 mRNA (PMID 25613284)
- [Tetradecanoylphorbol Acetate co-treated with Ionomycin] results in increased expression of EXOSC5 mRNA (PMID 25613284)
- [Tetradecanoylphorbol Acetate co-treated with Ionomycin] results in increased expression of EXOSC8 mRNA (PMID 25613284)
- [Tetradecanoylphorbol Acetate co-treated with Ionomycin] results in increased expression of EXOSC9 mRNA (PMID 25613284)
- [Tetradecanoylphorbol Acetate co-treated with Ionomycin] results in decreased expression of EXT1 mRNA (PMID 25613284)
- [Tetradecanoylphorbol Acetate co-treated with Ionomycin] results in increased expression of EYA2 mRNA (PMID 25613284)
- [Tetradecanoylphorbol Acetate co-treated with Ionomycin] results in increased expression of EZH2 mRNA (PMID 25613284)
- [Tetradecanoylphorbol Acetate co-treated with Ionomycin] results in increased expression of EZR mRNA (PMID 25613284)
- [Tetradecanoylphorbol Acetate co-treated with Ionomycin] results in decreased expression of F11R mRNA (PMID 25613284)
- [Tetradecanoylphorbol Acetate co-treated with Ionomycin] results in decreased expression of F2 mRNA (PMID 25613284)
- [Tetradecanoylphorbol Acetate co-treated with Ionomycin] results in decreased expression of F2R mRNA (PMID 25613284)
- [Tetradecanoylphorbol Acetate co-treated with Ionomycin] results in increased expression of F3 mRNA (PMID 25613284)
- [Tetradecanoylphorbol Acetate co-treated with Ionomycin] results in decreased expression of F5 mRNA (PMID 25613284)
- [Tetradecanoylphorbol Acetate co-treated with Ionomycin] results in increased expression of FABP4 mRNA (PMID 25613284)
- [Tetradecanoylphorbol Acetate co-treated with Ionomycin] results in increased expression of FABP5 mRNA (PMID 25613284)
- [Tetradecanoylphorbol Acetate co-treated with Ionomycin] results in decreased expression of FAH mRNA (PMID 25613284)
- [Tetradecanoylphorbol Acetate co-treated with Ionomycin] results in decreased expression of FAIM mRNA (PMID 25613284)
- [Tetradecanoylphorbol Acetate co-treated with Ionomycin] results in increased expression of FAM107B mRNA (PMID 25613284)
- [Tetradecanoylphorbol Acetate co-treated with Ionomycin] results in decreased expression of FAM111A mRNA (PMID 25613284)
- [Tetradecanoylphorbol Acetate co-treated with Ionomycin] results in increased expression of FAM114A2 mRNA (PMID 25613284)
- [Tetradecanoylphorbol Acetate co-treated with Ionomycin] results in decreased expression of FAM118B mRNA (PMID 25613284)
- [Tetradecanoylphorbol Acetate co-treated with Ionomycin] results in decreased expression of FAM120B mRNA (PMID 25613284)
- [Tetradecanoylphorbol Acetate co-treated with Ionomycin] results in increased expression of FAM133B mRNA (PMID 25613284)
- [Tetradecanoylphorbol Acetate co-treated with Ionomycin] results in decreased expression of FAM135A mRNA (PMID 25613284)
- [Tetradecanoylphorbol Acetate co-treated with Ionomycin] results in increased expression of FAM136A mRNA (PMID 25613284)
- [Tetradecanoylphorbol Acetate co-treated with Ionomycin] results in increased expression of FAM13A mRNA (PMID 25613284)
- [Tetradecanoylphorbol Acetate co-treated with Ionomycin] results in decreased expression of FAM13B mRNA (PMID 25613284)
- [Tetradecanoylphorbol Acetate co-treated with Ionomycin] results in decreased expression of FAM149B1 mRNA (PMID 25613284)
- [Tetradecanoylphorbol Acetate co-treated with Ionomycin] results in decreased expression of FAM161B mRNA (PMID 25613284)
- [Tetradecanoylphorbol Acetate co-treated with Ionomycin] affects the expression of FAM162A mRNA (PMID 25613284)
- [Tetradecanoylphorbol Acetate co-treated with Ionomycin] results in increased expression of FAM174A mRNA (PMID 25613284)
- [Tetradecanoylphorbol Acetate co-treated with Ionomycin] results in decreased expression of FAM180B mRNA (PMID 25613284)
- [Tetradecanoylphorbol Acetate co-treated with Ionomycin] results in decreased expression of FAM20A mRNA (PMID 25613284)
- [Tetradecanoylphorbol Acetate co-treated with Ionomycin] results in increased expression of FAM20B mRNA (PMID 25613284)
- [Tetradecanoylphorbol Acetate co-treated with Ionomycin] results in increased expression of FAM20C mRNA (PMID 25613284)
- [Tetradecanoylphorbol Acetate co-treated with Ionomycin] results in decreased expression of FAM32A mRNA (PMID 25613284)
- [Tetradecanoylphorbol Acetate co-treated with Ionomycin] results in increased expression of FAM3C mRNA (PMID 25613284)
- [Tetradecanoylphorbol Acetate co-treated with Ionomycin] results in decreased expression of FAM53B mRNA (PMID 25613284)
- [Tetradecanoylphorbol Acetate co-treated with Ionomycin] results in decreased expression of FAM78A mRNA (PMID 25613284)
- [Tetradecanoylphorbol Acetate co-treated with Ionomycin] results in decreased expression of FAM8A1 mRNA (PMID 25613284)
- [Tetradecanoylphorbol Acetate co-treated with Ionomycin] results in increased expression of FAM98A mRNA (PMID 25613284)
- [Tetradecanoylphorbol Acetate co-treated with Ionomycin] results in increased expression of FAM98B mRNA (PMID 25613284)
- [Tetradecanoylphorbol Acetate co-treated with Ionomycin] results in decreased expression of FAN1 mRNA (PMID 25613284)
- [Tetradecanoylphorbol Acetate co-treated with Ionomycin] results in increased expression of FANCB mRNA (PMID 25613284)
- [Tetradecanoylphorbol Acetate co-treated with Ionomycin] results in decreased expression of FANCF mRNA (PMID 25613284)
- [Tetradecanoylphorbol Acetate co-treated with Ionomycin] results in increased expression of FANCI mRNA (PMID 25613284)
- [Tetradecanoylphorbol Acetate co-treated with Ionomycin] affects the expression of FANCL mRNA (PMID 25613284)
- [Tetradecanoylphorbol Acetate co-treated with Ionomycin] results in increased expression of FANCM mRNA (PMID 25613284)
- [Tetradecanoylphorbol Acetate co-treated with Ionomycin] results in increased expression of FAR1 mRNA (PMID 25613284)
- [Tetradecanoylphorbol Acetate co-treated with Ionomycin] affects the expression of FARS2 mRNA (PMID 25613284)
- [Tetradecanoylphorbol Acetate co-treated with Ionomycin] results in increased expression of FARSB mRNA (PMID 25613284)
- [Tetradecanoylphorbol Acetate co-treated with Ionomycin] results in increased expression of FAS mRNA (PMID 25613284)
- [Tetradecanoylphorbol Acetate co-treated with Ionomycin] results in increased expression of FASLG mRNA (PMID 25613284)
- [Tetradecanoylphorbol Acetate co-treated with Ionomycin] results in increased expression of FASTKD1 mRNA (PMID 25613284)
- [Tetradecanoylphorbol Acetate co-treated with Ionomycin] results in increased expression of FASTKD3 mRNA (PMID 25613284)
- [Tetradecanoylphorbol Acetate co-treated with Ionomycin] results in decreased expression of FBH1 mRNA (PMID 25613284)
- [Tetradecanoylphorbol Acetate co-treated with Ionomycin] results in increased expression of FBL mRNA (PMID 25613284)
- [Tetradecanoylphorbol Acetate co-treated with Ionomycin] results in increased expression of FBLN2 mRNA (PMID 25613284)
- [Tetradecanoylphorbol Acetate co-treated with Ionomycin] results in decreased expression of FBN1 mRNA (PMID 25613284)
- [Tetradecanoylphorbol Acetate co-treated with Ionomycin] results in increased expression of FBXL12 mRNA (PMID 25613284)
- [Tetradecanoylphorbol Acetate co-treated with Ionomycin] results in decreased expression of FBXL14 mRNA (PMID 25613284)
- [Tetradecanoylphorbol Acetate co-treated with Ionomycin] results in decreased expression of FBXL20 mRNA (PMID 25613284)
- [Tetradecanoylphorbol Acetate co-treated with Ionomycin] results in decreased expression of FBXL3 mRNA (PMID 25613284)
- [Tetradecanoylphorbol Acetate co-treated with Ionomycin] results in decreased expression of FBXL4 mRNA (PMID 25613284)
- [Tetradecanoylphorbol Acetate co-treated with Ionomycin] results in increased expression of FBXO11 mRNA (PMID 25613284)
- [Tetradecanoylphorbol Acetate co-treated with Ionomycin] results in decreased expression of FBXO28 mRNA (PMID 25613284)
- [Tetradecanoylphorbol Acetate co-treated with Ionomycin] results in increased expression of FBXO30 mRNA (PMID 25613284)
- [Tetradecanoylphorbol Acetate co-treated with Ionomycin] results in decreased expression of FBXO32 mRNA (PMID 25613284)
- [Tetradecanoylphorbol Acetate co-treated with Ionomycin] results in decreased expression of FBXO38 mRNA (PMID 25613284)
- [Tetradecanoylphorbol Acetate co-treated with Ionomycin] results in increased expression of FBXO4 mRNA (PMID 25613284)
- [Tetradecanoylphorbol Acetate co-treated with Ionomycin] results in increased expression of FBXO45 mRNA (PMID 25613284)
- [Tetradecanoylphorbol Acetate co-treated with Ionomycin] results in decreased expression of FBXO48 mRNA (PMID 25613284)
- [Tetradecanoylphorbol Acetate co-treated with Ionomycin] results in increased expression of FBXO5 mRNA (PMID 25613284)
- [Tetradecanoylphorbol Acetate co-treated with Ionomycin] results in decreased expression of FBXO7 mRNA (PMID 25613284)
- [Tetradecanoylphorbol Acetate co-treated with Ionomycin] affects the expression of FBXO8 mRNA (PMID 25613284)
- [Tetradecanoylphorbol Acetate co-treated with Ionomycin] results in decreased expression of FBXW2 mRNA (PMID 25613284)
- [Tetradecanoylphorbol Acetate co-treated with Ionomycin] results in decreased expression of FBXW4 mRNA (PMID 25613284)
- [Tetradecanoylphorbol Acetate co-treated with Ionomycin] results in decreased expression of FBXW8 mRNA (PMID 25613284)
- [Tetradecanoylphorbol Acetate co-treated with Ionomycin] results in decreased expression of FCHO2 mRNA (PMID 25613284)
- [Tetradecanoylphorbol Acetate co-treated with Ionomycin] results in decreased expression of FCHSD2 mRNA (PMID 25613284)
- [Tetradecanoylphorbol Acetate co-treated with Ionomycin] results in decreased expression of FCRL1 mRNA (PMID 25613284)
- [Tetradecanoylphorbol Acetate co-treated with Ionomycin] results in increased expression of FCRL3 mRNA (PMID 25613284)
- [Tetradecanoylphorbol Acetate co-treated with Ionomycin] results in decreased expression of FCRLA mRNA (PMID 25613284)
- [Tetradecanoylphorbol Acetate co-treated with Ionomycin] results in increased expression of FDX1 mRNA (PMID 25613284)
- [Tetradecanoylphorbol Acetate co-treated with Ionomycin] results in increased expression of FEM1C mRNA (PMID 25613284)
- [Tetradecanoylphorbol Acetate co-treated with Ionomycin] results in increased expression of FEN1 mRNA (PMID 25613284)
- [Tetradecanoylphorbol Acetate co-treated with Ionomycin] results in increased expression of FERMT2 mRNA (PMID 25613284)
- [Tetradecanoylphorbol Acetate co-treated with Ionomycin] results in decreased expression of FES mRNA (PMID 25613284)
- [Tetradecanoylphorbol Acetate co-treated with Ionomycin] results in decreased expression of FEZ2 mRNA (PMID 25613284)
- [Tetradecanoylphorbol Acetate co-treated with Ionomycin] results in decreased expression of FGD3 mRNA (PMID 25613284)
- [Tetradecanoylphorbol Acetate co-treated with Ionomycin] results in increased expression of FGD6 mRNA (PMID 25613284)
- [Tetradecanoylphorbol Acetate co-treated with Ionomycin] results in increased expression of FGF2 mRNA (PMID 25613284)
- [Tetradecanoylphorbol Acetate co-treated with Ionomycin] results in decreased expression of FGFR1 mRNA (PMID 25613284)
- [Tetradecanoylphorbol Acetate co-treated with Ionomycin] results in decreased expression of FGL2 mRNA (PMID 25613284)
- [Tetradecanoylphorbol Acetate co-treated with Ionomycin] results in increased expression of FHIP1B mRNA (PMID 25613284)
- [Tetradecanoylphorbol Acetate co-treated with Ionomycin] results in decreased expression of FHIP2A mRNA (PMID 25613284)
- [Tetradecanoylphorbol Acetate co-treated with Ionomycin] results in decreased expression of FHIT mRNA (PMID 25613284)
- [Tetradecanoylphorbol Acetate co-treated with Ionomycin] results in decreased expression of FHL1 mRNA (PMID 25613284)
- [Tetradecanoylphorbol Acetate co-treated with Ionomycin] results in increased expression of FHL2 mRNA (PMID 25613284)
- [Tetradecanoylphorbol Acetate co-treated with Ionomycin] results in decreased expression of FHL3 mRNA (PMID 25613284)
- [Tetradecanoylphorbol Acetate co-treated with Ionomycin] results in decreased expression of FHOD1 mRNA (PMID 25613284)
- [Tetradecanoylphorbol Acetate co-treated with Ionomycin] results in decreased expression of FICD mRNA (PMID 25613284)
- [Tetradecanoylphorbol Acetate co-treated with Ionomycin] results in decreased expression of FIG4 mRNA (PMID 25613284)
- [Tetradecanoylphorbol Acetate co-treated with Ionomycin] results in increased expression of FIGNL1 mRNA (PMID 25613284)
- [Tetradecanoylphorbol Acetate co-treated with Ionomycin] affects the expression of FILIP1L mRNA (PMID 25613284)
- [Tetradecanoylphorbol Acetate co-treated with Ionomycin] results in decreased expression of FIS1 mRNA (PMID 25613284)
- [Tetradecanoylphorbol Acetate co-treated with Ionomycin] results in decreased expression of FITM1 mRNA (PMID 25613284)
- [Tetradecanoylphorbol Acetate co-treated with Ionomycin] results in increased expression of FKBP10 mRNA (PMID 25613284)
- [Tetradecanoylphorbol Acetate co-treated with Ionomycin] results in increased expression of FKBP11 mRNA (PMID 25613284)
- [Tetradecanoylphorbol Acetate co-treated with Ionomycin] results in increased expression of FKBP4 mRNA (PMID 25613284)
- [Tetradecanoylphorbol Acetate co-treated with Ionomycin] affects the expression of FKBPL mRNA (PMID 25613284)
- [Tetradecanoylphorbol Acetate co-treated with Ionomycin] affects the expression of FLCN mRNA (PMID 25613284)
- [Tetradecanoylphorbol Acetate co-treated with Ionomycin] results in decreased expression of FLI1 mRNA (PMID 25613284)
- [Tetradecanoylphorbol Acetate co-treated with Ionomycin] results in decreased expression of FLNA mRNA (PMID 25613284)
- [Tetradecanoylphorbol Acetate co-treated with Ionomycin] results in increased expression of FLNB mRNA (PMID 25613284)
- [Tetradecanoylphorbol Acetate co-treated with Ionomycin] results in decreased expression of FLOT1 mRNA (PMID 25613284)
- [Tetradecanoylphorbol Acetate co-treated with Ionomycin] results in decreased expression of FLOT2 mRNA (PMID 25613284)
- [Tetradecanoylphorbol Acetate co-treated with Ionomycin] results in increased expression of FLT1 mRNA (PMID 25613284)
- [Tetradecanoylphorbol Acetate co-treated with Ionomycin] results in decreased expression of FLT3 mRNA (PMID 25613284)
- [Tetradecanoylphorbol Acetate co-treated with Ionomycin] results in increased expression of FLVCR1 mRNA (PMID 25613284)
- [Tetradecanoylphorbol Acetate co-treated with Ionomycin] results in decreased expression of FMNL1 mRNA (PMID 25613284)
- [Tetradecanoylphorbol Acetate co-treated with Ionomycin] results in increased expression of FMNL2 mRNA (PMID 25613284)
- [Tetradecanoylphorbol Acetate co-treated with Ionomycin] results in decreased expression of FMNL3 mRNA (PMID 25613284)
- [Tetradecanoylphorbol Acetate co-treated with Ionomycin] results in decreased expression of FMO5 mRNA (PMID 25613284)
- [Tetradecanoylphorbol Acetate co-treated with Ionomycin] results in decreased expression of FMR1 mRNA (PMID 25613284)
- [Tetradecanoylphorbol Acetate co-treated with Ionomycin] results in decreased expression of FN1 mRNA (PMID 25613284)
- [Tetradecanoylphorbol Acetate co-treated with Ionomycin] results in decreased expression of FNBP1L mRNA (PMID 25613284)
- [Tetradecanoylphorbol Acetate co-treated with Ionomycin] results in increased expression of FNDC3A mRNA (PMID 25613284)
- [Tetradecanoylphorbol Acetate co-treated with Ionomycin] results in decreased expression of FNDC3B mRNA (PMID 25613284)
- [Tetradecanoylphorbol Acetate co-treated with Ionomycin] results in decreased expression of FNDC7 mRNA (PMID 25613284)
- [Tetradecanoylphorbol Acetate co-treated with Ionomycin] results in decreased expression of FNIP2 mRNA (PMID 25613284)
- [Tetradecanoylphorbol Acetate co-treated with Ionomycin] results in decreased expression of FOCAD mRNA (PMID 25613284)
- [Tetradecanoylphorbol Acetate co-treated with Ionomycin] results in decreased expression of FOLR2 mRNA (PMID 25613284)
- [Tetradecanoylphorbol Acetate co-treated with Ionomycin] results in increased expression of FOS mRNA (PMID 25613284)
- [Tetradecanoylphorbol Acetate co-treated with Ionomycin] results in increased expression of FOSL1 mRNA (PMID 25613284)
- [Tetradecanoylphorbol Acetate co-treated with Ionomycin] results in increased expression of FOSL2 mRNA (PMID 25613284)
- [Tetradecanoylphorbol Acetate co-treated with Ionomycin] results in increased expression of FOXK2 mRNA (PMID 25613284)
- [Tetradecanoylphorbol Acetate co-treated with Ionomycin] results in decreased expression of FOXO1 mRNA (PMID 25613284)
- [Tetradecanoylphorbol Acetate co-treated with Ionomycin] results in decreased expression of FOXO3 mRNA (PMID 25613284)
- [Tetradecanoylphorbol Acetate co-treated with Ionomycin] results in increased expression of FOXP1 mRNA (PMID 25613284)
- [Tetradecanoylphorbol Acetate co-treated with Ionomycin] results in decreased expression of FPR1 mRNA (PMID 25613284)
- [Tetradecanoylphorbol Acetate co-treated with Ionomycin] results in decreased expression of FPR2 mRNA (PMID 25613284)
- [Tetradecanoylphorbol Acetate co-treated with Ionomycin] affects the expression of FRA10AC1 mRNA (PMID 25613284)
- [Tetradecanoylphorbol Acetate co-treated with Ionomycin] results in increased expression of FRMD4B mRNA (PMID 25613284)
- [Tetradecanoylphorbol Acetate co-treated with Ionomycin] results in decreased expression of FRRS1 mRNA (PMID 25613284)
- [Tetradecanoylphorbol Acetate co-treated with Ionomycin] results in increased expression of FSBP mRNA (PMID 25613284)
- [Tetradecanoylphorbol Acetate co-treated with Ionomycin] results in decreased expression of FST mRNA (PMID 25613284)
- [Tetradecanoylphorbol Acetate co-treated with Ionomycin] results in decreased expression of FTH1 mRNA (PMID 25613284)
- [Tetradecanoylphorbol Acetate co-treated with Ionomycin] results in decreased expression of FTL mRNA (PMID 25613284)
- [Tetradecanoylphorbol Acetate co-treated with Ionomycin] results in increased expression of FUBP1 mRNA (PMID 25613284)
- [Tetradecanoylphorbol Acetate co-treated with Ionomycin] results in decreased expression of FUCA1 mRNA (PMID 25613284)
- [Tetradecanoylphorbol Acetate co-treated with Ionomycin] results in decreased expression of FUCA2 mRNA (PMID 25613284)
- [Tetradecanoylphorbol Acetate co-treated with Ionomycin] results in decreased expression of FUNDC1 mRNA (PMID 25613284)
- [Tetradecanoylphorbol Acetate co-treated with Ionomycin] results in decreased expression of FURIN mRNA (PMID 25613284)
- [Tetradecanoylphorbol Acetate co-treated with Ionomycin] results in increased expression of FUS mRNA (PMID 25613284)
- [Tetradecanoylphorbol Acetate co-treated with Ionomycin] results in increased expression of FXN mRNA (PMID 25613284)
- [Tetradecanoylphorbol Acetate co-treated with Ionomycin] results in decreased expression of FXYD5 mRNA (PMID 25613284)
- [Tetradecanoylphorbol Acetate co-treated with Ionomycin] results in decreased expression of FXYD6 mRNA (PMID 25613284)
- [Tetradecanoylphorbol Acetate co-treated with Ionomycin] results in decreased expression of FYB1 mRNA (PMID 25613284)
- [Tetradecanoylphorbol Acetate co-treated with Ionomycin] results in increased expression of FYTTD1 mRNA (PMID 25613284)
- [Tetradecanoylphorbol Acetate co-treated with Ionomycin] results in increased expression of FZD8 mRNA (PMID 25613284)
- [Tetradecanoylphorbol Acetate co-treated with Ionomycin] results in decreased expression of FZD9 mRNA (PMID 25613284)
- [Tetradecanoylphorbol Acetate co-treated with Ionomycin] results in increased expression of G3BP2 mRNA (PMID 25613284)
- [Tetradecanoylphorbol Acetate co-treated with Ionomycin] results in decreased expression of G6PD mRNA (PMID 25613284)
- [Tetradecanoylphorbol Acetate co-treated with Ionomycin] results in decreased expression of GABARAP mRNA (PMID 25613284)
- [Tetradecanoylphorbol Acetate co-treated with Ionomycin] results in decreased expression of GABARAPL2 mRNA (PMID 25613284)
- [Tetradecanoylphorbol Acetate co-treated with Ionomycin] results in decreased expression of GABBR1 mRNA (PMID 25613284)
- [Tetradecanoylphorbol Acetate co-treated with Ionomycin] results in decreased expression of GABPB2 mRNA (PMID 25613284)
- [Tetradecanoylphorbol Acetate co-treated with Ionomycin] results in decreased expression of GABRQ mRNA (PMID 25613284)
- [Tetradecanoylphorbol Acetate co-treated with Ionomycin] results in decreased expression of GADD45A mRNA (PMID 25613284)
- [Tetradecanoylphorbol Acetate co-treated with Ionomycin] results in increased expression of GADD45G mRNA (PMID 25613284)
- [Tetradecanoylphorbol Acetate co-treated with Ionomycin] results in decreased expression of GALM mRNA (PMID 25613284)
- [Tetradecanoylphorbol Acetate co-treated with Ionomycin] results in increased expression of GALNT1 mRNA (PMID 25613284)
- [Tetradecanoylphorbol Acetate co-treated with Ionomycin] results in decreased expression of GALNT10 mRNA (PMID 25613284)
- [Tetradecanoylphorbol Acetate co-treated with Ionomycin] results in decreased expression of GALNT12 mRNA (PMID 25613284)
- [Tetradecanoylphorbol Acetate co-treated with Ionomycin] results in decreased expression of GALNT6 mRNA (PMID 25613284)
- [Tetradecanoylphorbol Acetate co-treated with Ionomycin] results in increased expression of GAPDHS mRNA (PMID 25613284)
- [Tetradecanoylphorbol Acetate co-treated with Ionomycin] results in decreased expression of GAPT mRNA (PMID 25613284)
- [Tetradecanoylphorbol Acetate co-treated with Ionomycin] results in increased expression of GARS1 mRNA (PMID 25613284)
- [Tetradecanoylphorbol Acetate co-treated with Ionomycin] results in increased expression of GART mRNA (PMID 25613284)
- [Tetradecanoylphorbol Acetate co-treated with Ionomycin] results in decreased expression of GAS2L3 mRNA (PMID 25613284)
- [Tetradecanoylphorbol Acetate co-treated with Ionomycin] results in decreased expression of GAS7 mRNA (PMID 25613284)
- [Tetradecanoylphorbol Acetate co-treated with Ionomycin] results in decreased expression of GATA1 mRNA (PMID 25613284)
- [Tetradecanoylphorbol Acetate co-treated with Ionomycin] results in decreased expression of GATA2 mRNA (PMID 25613284)
- [Tetradecanoylphorbol Acetate co-treated with Ionomycin] results in decreased expression of GATAD2B mRNA (PMID 25613284)
- [Tetradecanoylphorbol Acetate co-treated with Ionomycin] results in decreased expression of GBA1 mRNA (PMID 25613284)
- [Tetradecanoylphorbol Acetate co-treated with Ionomycin] results in decreased expression of GBA2 mRNA (PMID 25613284)
- [Tetradecanoylphorbol Acetate co-treated with Ionomycin] results in decreased expression of GCA mRNA (PMID 25613284)
- [Tetradecanoylphorbol Acetate co-treated with Ionomycin] results in decreased expression of GCH1 mRNA (PMID 25613284)
- [Tetradecanoylphorbol Acetate co-treated with Ionomycin] results in decreased expression of GCKR mRNA (PMID 25613284)
- [Tetradecanoylphorbol Acetate co-treated with Ionomycin] results in increased expression of GCLC mRNA (PMID 25613284)
- [Tetradecanoylphorbol Acetate co-treated with Ionomycin] results in decreased expression of GCLM mRNA (PMID 25613284)
- [Tetradecanoylphorbol Acetate co-treated with Ionomycin] results in increased expression of GCN1 mRNA (PMID 25613284)
- [Tetradecanoylphorbol Acetate co-treated with Ionomycin] results in decreased expression of GCSAM mRNA (PMID 25613284)
- [Tetradecanoylphorbol Acetate co-treated with Ionomycin] results in increased expression of GCSH mRNA (PMID 25613284)
- [Tetradecanoylphorbol Acetate co-treated with Ionomycin] results in decreased expression of GDF9 mRNA (PMID 25613284)
- [Tetradecanoylphorbol Acetate co-treated with Ionomycin] results in decreased expression of GDPD1 mRNA (PMID 25613284)
- [Tetradecanoylphorbol Acetate co-treated with Ionomycin] results in increased expression of GEM mRNA (PMID 25613284)
- [Tetradecanoylphorbol Acetate co-treated with Ionomycin] affects the expression of GEMIN2 mRNA (PMID 25613284)
- [Tetradecanoylphorbol Acetate co-treated with Ionomycin] results in increased expression of GEMIN5 mRNA (PMID 25613284)
